Beta-NAD+ salvage pathway and PKC-mediated signaling influence localized PARP-1 activity and CTCF Poly(ADP)ribosylation
The β-NAD+ salvage pathway and PKC-mediated signaling influence localized PARP-1 activity and CTCF Poly(ADP)ribosylation. David J.P. Henderson, et al. Oncotarget. 2017 Sep 12;8(39):64698-64713. PMC5630287, F6

Subcellular localization of NMNAT enzymes underpins the first layer of compartmentalized supply of β-NAD+. Within the nucleus, alternative enzyme kinetics of NMNAT-1 regulate the second layer of protein complex-specific β-NAD+ availability whereby metabolite concentration and post-translational modification of NMNAT-1 can modulate enzymatic activity and lead to activation or inhibition of PARP complexes potentially resulting in dynamic regulation of CTCF PARylation.

Possible Homo sapiens genes, matched automatically to the figure's text: NMNAT3, NMNAT2, CTCF, NAMPT
